# small nuclear ribonucleoprotein F
KEGG ortholog K11098
Symbol: SNRPF, SMF

Pathways
- Spliceosome (map03040)

Functional classification
- KEGG Orthology (KO) > Brite Hierarchies > Protein families: genetic information processing > Messenger RNA biogenesis
- KEGG Orthology (KO) > Brite Hierarchies > Protein families: genetic information processing > Spliceosome
- KEGG Orthology (KO) > Brite Hierarchies > Protein families: genetic information processing > DNA replication proteins
- Messenger RNA biogenesis > Eukaryotic type > mRNA processing factors > 3' end processing > U7-dependent histone pre-mRNA processing factors
- Spliceosome > Complex A > U1 snRNP components > Sm proteins
- Spliceosome > Complex A > U2 snRNP components > Sm proteins
- Spliceosome > Complex B > U1 snRNP components > Sm proteins
- Spliceosome > Complex B > U2 snRNP components > Sm proteins
- Spliceosome > Complex B > U4/U6.U5 tri-snRNP components > Sm proteins
- Spliceosome > Complex C > U2 snRNP components > Sm proteins
- Spliceosome > Complex C > U4/U6.U5 tri-snRNP components > Sm proteins
- DNA replication proteins > Eukaryotic type > DNA Replication Termination Factors > Telomerase complex (fungi) > Sm core complex

Genes in model organisms
- Homo sapiens (human): SNRPF
- Mus musculus (house mouse): Snrpf
- Drosophila melanogaster (fruit fly): SmF
- Caenorhabditis elegans (nematode): snr-5
- Saccharomyces cerevisiae (budding yeast): SMX3
- Arabidopsis thaliana (thale cress): AT2G14285, RUXF
- Rattus norvegicus (rat): 108350623, 108352309, Snrpf
- Danio rerio (zebrafish): snrpf
- Schizosaccharomyces pombe (fission yeast): smf1
- Oryza sativa japonica (Japanese rice): 4328484, 4351052

Cross-references
- GO: 0030532

References
- Kambach C et al. Crystal structures of two Sm protein complexes and their implications for the assembly of the spliceosomal snRNPs. Cell 96:375-87 (1999) doi:10.1016/S0092-8674(00)80550-4
- Chari A et al. An assembly chaperone collaborates with the SMN complex to generate spliceosomal SnRNPs. Cell 135:497-509 (2008) doi:10.1016/j.cell.2008.09.020
